Biosynthesis of linfuranone B, linfuranone C in Microbispora sp. GMKU363

Organism: Microbispora sp. GMKU363 (NCBI taxon 718014)
Biosynthetic class: PKS
Locus: NZ_BCBX01000035.1, positions 138603-204835
Annotation: completeness unknown, quality questionable.

Compounds
linfuranone B
linfuranone C

Genes, in cluster order
AP234_RS14680 (WP_055480216.1; 545 aa, - strand): NAD(P)/FAD-dependent oxidoreductase. predicted role: biosynthetic, additional; domains Pyr_redox_2; EC 1.14.13.-
AP234_RS14685 (WP_055480217.1; 250 aa, - strand): alpha/beta fold hydrolase. predicted role: biosynthetic, additional; domain order Thioesterase
AP234_RS38630 (WP_235558178.1; 840 aa, - strand): cytochrome P450. predicted role: biosynthetic, additional; domains p450
AP234_RS14700 (WP_063842922.1; 488 aa, - strand): FAD-dependent monooxygenase. predicted role: biosynthetic, additional; domains Pyr_redox_2
AP234_RS38635 (WP_268778060.1; 945 aa, - strand): type I polyketide synthase. predicted role: biosynthetic, additional; domain order PKS_AT - PKS_KR - ACP
AP234_RS38640 (525 aa, - strand): polyketide synthase. predicted role: biosynthetic, additional; domain order PKS_KS(Modular-KS)
AP234_RS39180 (31 aa, - strand): polyketide synthase docking domain-containing protein. domain order PKS_Docking_Nterm
AP234_RS38645 (WP_055480219.1; 5362 aa, - strand): type I polyketide synthase. predicted role: biosynthetic; domain order PKS_Docking_Nterm - PKS_KS(Modular-KS) - PKS_AT - PKS_DH - PKS_ER - PKS_KR - PKS_PP - PKS_KS(Modular-KS) - PKS_AT - PKS_DH - PKS_KR - ACP - PKS_KS(Modular-KS) - PKS_AT - PKS_KR - PKS_PP - PKS_Docking_Cterm
AP234_RS14715 (WP_055480220.1; 3527 aa, - strand): type I polyketide synthase. predicted role: biosynthetic; domain order PKS_Docking_Nterm - PKS_KS(Modular-KS) - PKS_AT - PKS_DH - PKS_KR - PKS_PP - PKS_KS(Modular-KS) - PKS_AT - PKS_DH - PKS_KR - PKS_PP - PKS_Docking_Cterm
AP234_RS38650 (WP_160330442.1; 3625 aa, - strand): type I polyketide synthase. predicted role: biosynthetic; domain order PKS_KR - ACP - PKS_KS(Modular-KS) - PKS_AT - PKS_DH - PKS_KR - ACP - PKS_KS(Modular-KS) - PKS_AT - PKS_KR - PKS_PP - PKS_Docking_Cterm
AP234_RS38655 (260 aa, - strand): hypothetical protein
AP234_RS37235 (858 aa, - strand): type I polyketide synthase. predicted role: biosynthetic; domain order PKS_KS(Modular-KS) - PKS_AT
AP234_RS14725 (WP_083502114.1; 3083 aa, - strand): type I polyketide synthase. predicted role: biosynthetic; domain order PKS_KS(Hybrid-KS) - PKS_AT - ACP - PKS_KS(Modular-KS) - PKS_AT - PKS_DH - PKS_ER - PKS_KR - ACP - PKS_Docking_Cterm
AP234_RS14730 (WP_235558180.1; 516 aa, - strand): amidohydrolase family protein
AP234_RS14735 (WP_055480221.1; 393 aa, + strand): pyridoxal-phosphate dependent enzyme. predicted role: biosynthetic, additional; domains PALP
AP234_RS14740 (WP_152990416.1; 505 aa, + strand): helix-turn-helix domain-containing protein

References: PMID 29939741